PHF1: innate immunity interactions
Curated in InnateDB. Organism: Homo sapiens.

EZH2 interacts with PHF1 (physical association). affinity chromatography technology, PMID 18385154; affinity chromatography technology, PMID 18285464; anti bait coimmunoprecipitation, epithelial cell, prostate gland, PMID 24457600; affinity chromatography technology, PMID 24457600; anti tag coimmunoprecipitation, PMID 23142980
SUZ12 interacts with PHF1 (physical association). affinity chromatography technology, PMID 18385154; affinity chromatography technology, PMID 18285464; anti bait coimmunoprecipitation, epithelial cell, prostate gland, PMID 24457600; affinity chromatography technology, PMID 24457600
TRIM23 interacts with PHF1 (physical association). two hybrid, PMID 25416956